Participants:
- (7Z,10Z,13Z)-hexadecatrienoyl-CoA [(7Z,10Z,13Z)-hexadecatrienoyl-CoA(4−)]: CHEBI:177091; formula C37H56N7O17P3S, charge -4; SMILES CC/C=C\C/C=C\C/C=C\CCCCCC(=O)SCCNC(=O)CCNC(=O)[C@H](O)C(C)(C)COP(=O)([O-])OP(=O)([O-])OC[C@H]1O[C@@H](n2cnc3c(N)ncnc32)[C@H](O)[C@@H]1OP(=O)([O-])[O-]
- oxidized [electron-transfer flavoprotein]: GENERIC:10685; reactive part FAD (CHEBI:57692)
- H(+) [hydron]: CHEBI:15378; formula H, charge 1; SMILES [H+]
- (2E,7Z,10Z,13Z)-hexadecatetraenoyl-CoA [(2E,7Z,10Z,13Z)-hexadecatetraenoyl-CoA(4−)]: CHEBI:233792; formula C37H54N7O17P3S, charge -4; SMILES CC/C=C\C/C=C\C/C=C\CCC/C=C/C(=O)SCCNC(=O)CCNC(=O)[C@H](O)C(C)(C)COP(=O)([O-])OP(=O)([O-])OC[C@H]1O[C@@H](n2cnc3c(N)ncnc32)[C@H](O)[C@@H]1OP(=O)([O-])[O-]
- reduced [electron-transfer flavoprotein]: GENERIC:10686; reactive part FADH2 (CHEBI:58307)
Reaction SMILES (left to right): CC/C=C\C/C=C\C/C=C\CCCCCC(=O)SCCNC(=O)CCNC(=O)[C@H](O)C(C)(C)COP(=O)([O-])OP(=O)([O-])OC[C@H]1O[C@@H](N2C=NC3=C2N=CN=C3N)[C@H](O)[C@@H]1OP(=O)([O-])[O-].CC1=CC2=C(C=C1C)N(C[C@H](O)[C@H](O)[C@H](O)COP(=O)([O-])OP(=O)([O-])OC[C@H]1O[C@@H](N3C=NC4=C3N=CN=C4N)[C@H](O)[C@@H]1O)C1=NC(=O)[N-]C(=O)C1=N2.[H+]>>CC/C=C\C/C=C\C/C=C\CCC/C=C/C(=O)SCCNC(=O)CCNC(=O)[C@H](O)C(C)(C)COP(=O)([O-])OP(=O)([O-])OC[C@H]1O[C@@H](N2C=NC3=C2N=CN=C3N)[C@H](O)[C@@H]1OP(=O)([O-])[O-].CC1=CC2=C(C=C1C)N(C[C@H](O)[C@H](O)[C@H](O)COP(=O)([O-])OP(=O)([O-])OC[C@H]1O[C@@H](N3C=NC4=C3N=CN=C4N)[C@H](O)[C@@H]1O)C1=C(N2)C(=O)NC(=O)N1
Status: preliminary, chemically balanced.

Enzymes curated in Swiss-Prot (13 proteins, 6 organisms):
- Bos taurus (Bovine): ACADVL, Very long-chain specific acyl-CoA dehydrogenase, mitochondrial (P48818; physiological direction left-to-right; by similarity)
- Homo sapiens (Human): ACADL, Long-chain specific acyl-CoA dehydrogenase, mitochondrial (P28330; physiological direction left-to-right; curator inference; PMID:17564966); ACADVL, Very long-chain acyl-CoA dehydrogenase, mitochondrial (P49748; physiological direction left-to-right; curator inference; PMID:17564966); ACAD9, Complex I assembly factor ACAD9, mitochondrial (Q9H845; physiological direction left-to-right; curator inference; PMID:16020546, PMID:17564966)
- Macaca fascicularis (Crab-eating macaque) (Cynomolgus monkey): ACADL, Long-chain specific acyl-CoA dehydrogenase, mitochondrial (Q60HI0; physiological direction left-to-right; by similarity); ACADVL, Very long-chain specific acyl-CoA dehydrogenase, mitochondrial (Q8HXY7; physiological direction left-to-right; by similarity)
- Mus musculus (Mouse): Acadvl, Very long-chain specific acyl-CoA dehydrogenase, mitochondrial (P50544; physiological direction left-to-right; by similarity); Acadl, Long-chain specific acyl-CoA dehydrogenase, mitochondrial (P51174; physiological direction left-to-right; by similarity); Acad9, Complex I assembly factor ACAD9, mitochondrial (Q8JZN5; physiological direction left-to-right; by similarity)
- Rattus norvegicus (Rat): Acad9, Complex I assembly factor ACAD9, mitochondrial (B1WC61; physiological direction left-to-right; by similarity); Acadl, Long-chain specific acyl-CoA dehydrogenase, mitochondrial (P15650; physiological direction left-to-right; by similarity); Acadvl, Very long-chain specific acyl-CoA dehydrogenase, mitochondrial (P45953; physiological direction left-to-right; by similarity)
- Sus scrofa (Pig): ACADL, Long-chain specific acyl-CoA dehydrogenase, mitochondrial (P79274; physiological direction left-to-right; by similarity)

Literature: PMID:26474213

These participants make up RHEA:84599: (7Z,10Z,13Z)-hexadecatrienoyl-CoA + oxidized [electron-transfer flavoprotein] + H(+) = (2E,7Z,10Z,13Z)-hexadecatetraenoyl-CoA + reduced [electron-transfer flavoprotein]
Gene Ontology function: GO:0004466 long-chain fatty acyl-CoA dehydrogenase activity
Comment: Inferred from experimental evidence in parent RHEA:17721.
Specific form of: a long-chain 2,3-saturated fatty acyl-CoA + oxidized [electron-transfer flavoprotein] + H(+) = a long-chain (2E)-enoyl-CoA + reduced [electron-transfer flavoprotein] (RHEA:17721)
